Subunit: SEPTIN1
Organism: Homo sapiens

Complexes listed under this subunit:
SEPTIN1 x4 [PDB; PDB:6wbe]